Organism: Vibrio parahaemolyticus serotype O3:K6 (strain RIMD 2210633)

Member: Formate--tetrahydrofolate ligase, gene fhs (VPA0834), UniProt Q87HX2, EC 6.3.4.3
  (6S)-5,6,7,8-tetrahydrofolate + formate + ATP = (6R)-10-formyltetrahydrofolate + ADP + phosphate [RHEA:20221]
  Evidence for the pathway: by sequence model
Member: Bifunctional protein FolD, gene folD (VP0879), UniProt Q87RB8, EC 1.5.1.5, 3.5.4.9
  (6R)-5,10-methylene-5,6,7,8-tetrahydrofolate + NADP(+) = (6R)-5,10-methenyltetrahydrofolate + NADPH [RHEA:22812]
  (6R)-5,10-methenyltetrahydrofolate + H2O = (6R)-10-formyltetrahydrofolate + H(+) [RHEA:23700]
  Function: Catalyzes the oxidation of 5,10-methylenetetrahydrofolate to 5,10-methenyltetrahydrofolate and then the hydrolysis of 5,10-methenyltetrahydrofolate to 10-formyltetrahydrofolate.
  Evidence for the pathway: by sequence model
Member: Serine hydroxymethyltransferase 1, gene glyA1 (VP0715), UniProt Q87RR2, EC 2.1.2.1
  (6R)-5,10-methylene-5,6,7,8-tetrahydrofolate + glycine + H2O = (6S)-5,6,7,8-tetrahydrofolate + L-serine [RHEA:15481]
  Cofactors: pyridoxal 5'-phosphate
  Location: Cytoplasm
  Function: Catalyzes the reversible interconversion of serine and glycine with tetrahydrofolate (THF) serving as the one-carbon carrier. This reaction serves as the major source of one-carbon groups required for the biosynthesis of purines, thymidylate, methionine, and other important biomolecules. Also exhibits THF-independent aldolase activity toward beta-hydroxyamino acids, producing glycine and aldehydes, via a retro-aldol mechanism.
  Evidence for the pathway: by sequence model
Member: Serine hydroxymethyltransferase 2, gene glyA2 (VPA0803), UniProt Q87I03, EC 2.1.2.1
  (6R)-5,10-methylene-5,6,7,8-tetrahydrofolate + glycine + H2O = (6S)-5,6,7,8-tetrahydrofolate + L-serine [RHEA:15481]
  Cofactors: pyridoxal 5'-phosphate
  Location: Cytoplasm
  Evidence for the pathway: by sequence model

Pathway: tetrahydrofolate interconversion (one-carbon metabolism) in Vibrio parahaemolyticus serotype O3:K6 (strain RIMD 2210633).
